Data on one enzyme class from the literature (BRENDA) (part 19 of 19)
Reaction: Hydrolysis of terminal, non-reducing alpha-D-galactose residues in alpha-D-galactosides, including galactose oligosaccharides, galactomannans and galactolipids

Organism:
- 9917S2 [Oishi 1976]
- green coffee beans; Coffea sp. [Kuo 1983]
- patients with Fabry disease; Homo sapiens [Park 2009]

Enzyme: EC 3.2.1.22: alpha-galactosidase.
Names used:
- galA17; Flavobacterium sp. [Zhou 2010]
- GalS; Saccharolobus solfataricus [Brouns 2006]
- Genzyme (commercial preparation); Homo sapiens [Citro 2016]
- GH36 alpha-galactosidase; Thermotoga maritima [Comfort 2007]
- GH97b; Bacteroides thetaiotaomicron [Okuyama 2009]
- GLA; Homo sapiens [Tsukimura 2011, Daitx 2012, Lukas 2013, Daitx 2015, Riera 2015]
- LaMel36A; Lactobacillus acidophilus [Fredslund 2011]
- MEL1; Saccharomyces cerevisiae [Alvarez-Cao 2019]
- Mel4A; Halalkalibacterium halodurans [Anggraeni 2008]
- MelA; Bifidobacterium bifidum, Citrobacter freundii [Goulas 2009, Chakladar 2011]
- melibiase; Streptomyces griseoloalbus, Sphingomonas sp. [Anisha 2007, Zhou 2012]
- retaining alpha-galactosidase; Bacteroides thetaiotaomicron [Okuyama 2009]
- ScAGal; Saccharomyces cerevisiae [Fernandez-Leiro 2010b]
- Tm GalA; Thermotoga maritima [Young 2008]
- TM1192; Thermotoga maritima [Cobucci-Ponzano 2011]
- TmGalA; Thermotoga maritima [Miller 2001, Cobucci-Ponzano 2011]
- TnGalA; Thermotoga neapolitana [Miller 2001]

References:
[Kuo 1983] Kuo, J.Y.; Goldstein, J. alpha-D-Galactosidase immobilized on a soluble polymer (1983), Enzyme Microb. Technol., 5, 285-290.
[Oishi 1976] Oishi, K.; Aida, K. Some kinetic properties of alpha-D-Galactosidas from Streptomyces 9917S2 (1976), Agric. Biol. Chem., 40, 57-65.
[Miller 2001] Miller, E.S.; Parker, K.N.; Liebl, W.; Lam, D.; Callem, W.; Snead, M.A.; mathur, E.J.; Short, J.M.; Kelly, R.M. alpha-D-Galactosidases from Thermotoga species (2001), Methods Enzymol., 330, 246-260.
[Comfort 2007] Comfort, D.A.; Bobrov, K.S.; Ivanen, D.R.; Shabalin, K.A.; Harris, J.M.; Kulminskaya, A.A.; Brumer, H.; Kelly, R.M. Biochemical analysis of Thermotoga maritima GH36 alpha-galactosidase (TmGalA) confirms the mechanistic commonality of clan GH-D glycoside hydrolases (2007), Biochemistry, 46, 3319-3330.
[Brouns 2006] Brouns, S.J.; Smits, N.; Wu, H.; Snijders, A.P; Wright, P.C.; de Vos, W.M.; van der Oost, J. Identification of a novel alpha-galactosidase from the hyperthermophilic archaeon Sulfolobus solfataricus. (2006), J. Bacteriol., 188, 2392-2399.
[Anisha 2007] Anisha, G.S.; Prema, P. Production of ?-galactosidase by a novel actinomycete Streptomyces griseoloalbus and its application in soymilk hydrolysis (2007), World J. Microbiol. Biotechnol., 23, 859-864.
[Goulas 2009] Goulas, T.; Goulas, A.; Tzortzis, G.; Gibson, G.R. A novel alpha-galactosidase from Bifidobacterium bifidum with transgalactosylating properties: gene molecular cloning and heterologous expression (2009), Appl. Microbiol. Biotechnol., 82, 471-477.
[Anggraeni 2008] Anggraeni, A.A.; Sakka, M.; Kimura, T.; Ratanakhaokchai, K.; Kitaoka, M.; Sakka, K. Characterization of Bacillus halodurans alpha-galactosidase Mel4A encoded by the mel4A gene (BH2228) (2008), Biosci. Biotechnol. Biochem., 72, 2459-2462.
[Park 2009] Park, J.Y.; Kim, G.H.; Kim, S.S.; Ko, J.M.; Lee, J.J.; Yoo, H.W. Effects of a chemical chaperone on genetic mutations in alpha-galactosidase A in Korean patients with Fabry disease (2009), Exp. Mol. Med., 41, 1-7.
[Okuyama 2009] Okuyama, M.; Kitamura, M.; Hondoh, H.; Kang, M.S.; Mori, H.; Kimura, A.; Tanaka, I.; Yao, M. Catalytic mechanism of retaining alpha-galactosidase belonging to glycoside hydrolase family 97 (2009), J. Mol. Biol., 392, 1232-1241.
[Zhou 2010] Zhou, J.; Shi, P.; Huang, H.; Cao, Y.; Meng, K.; Yang, P.; Zhang, R.; Chen, X.; Yao, B. A new beta-galactosidase from symbiotic Flavobacterium sp. TN17 reveals four residues essential for beta-galactosidase activity of gastrointestinal bacteria (2010), Appl. Microbiol. Biotechnol., 88, 1297-1309.
[Chakladar 2011] Chakladar, S.; Cheng, L.; Choi, M.; Liu, J.; Bennet, A.J. Mechanistic evaluation of MelA alpha-galactosidase from Citrobacter freundii: a family 4 glycosyl hydrolase in which oxidation is rate-limiting (2011), Biochemistry, 50, 4298-4308.
[Fernandez-Leiro 2010b] Fernandez-Leiro, R.; Pereira-Rodriguez, A.; Cerdan, M.E.; Becerra, M.; Sanz-Aparicio, J. Structural analysis of Saccharomyces cerevisiae alpha-galactosidase and its complexes with natural substrates reveals new insights into substrate specificity of GH27 glycosidases (2010), J. Biol. Chem., 285, 28020-28033.
[Fredslund 2011] Fredslund, F.; Hachem, M.A.; Larsen, R.J.; S?rensen, P.G.; Coutinho, P.M.; Lo Leggio, L.; Svensson, B. Crystal structure of alpha-galactosidase from Lactobacillus acidophilus NCFM: insight into tetramer formation and substrate binding (2011), J. Mol. Biol., 412, 466-480.
[Tsukimura 2011] Tsukimura, T.; Chiba, Y.; Ohno, K.; Saito, S.; Tajima, Y.; Sakuraba, H. Molecular mechanism for stabilization of a mutant alpha-galactosidase A involving M51I amino acid substitution by imino sugars (2011), Mol. Genet. Metab., 103, 26-32.
[Young 2008] Young, D.D.; Nichols. J.; Kelly, R.M.; Deiters, A. Microwave activation of enzymatic catalysis (2008), J. Am. Chem. Soc., 130, 10048-10049.
[Daitx 2012] Daitx, V.V.; Mezzalira, J.; Goldim, M.P.; Coelho, J.C. Comparison between alpha-galactosidase A activity in blood samples collected on filter paper, leukocytes and plasma (2012), Clin. Biochem., 45, 1233-1238.
[Zhou 2012] Zhou, J.; Dong, Y.; Li, J.; Zhang, R.; Tang, X.; Mu, Y.; Xu, B.; Wu, Q.; Huang, Z. Cloning, heterologous expression, and characterization of novel protease-resistant alpha-galactosidase from new Sphingomonas strain (2012), J. Microbiol. Biotechnol., 22, 1532-1539.
[Lukas 2013] Lukas, J.; Giese, A.K.; Markoff, A.; Grittner, U.; Kolodny, E.; Mascher, H.; Lackner, K.J.; Meyer, W.; Wree, P.; Saviouk, V.; Rolfs, A. Functional characterisation of alpha-galactosidase a mutations as a basis for a new classification system in Fabry disease (2013), PLoS Genet., 9, e1003632.
[Cobucci-Ponzano 2011] Cobucci-Ponzano, B.; Zorzetti, C.; Strazzulli, A.; Carillo, S.; Bedini, E.; Corsaro, M.; Comfort, D.; Kelly, R.; Rossi, M.; Moracci, M. A novel alpha-D-galactosynthase from Thermotoga maritima converts beta-D-galactopyranosyl azide to alpha-galacto-oligosaccharides (2011), Glycobiology, 21, 448-456 .
[Daitx 2015] Daitx, V.V.; Mezzalira, J.; Moraes, V.d.a. .C.; Breier, A.C.; Ce, J.; Coelho, J.C. Comparing the alpha-galactosidase A biochemical properties from healthy individuals and Fabry disease patients (2015), Clin. Chim. Acta, 445, 60-64 .
[Alvarez-Cao 2019] Alvarez-Cao, M.E.; Cerdan, M.E.; Gonzalez-Siso, M.I.; Becerra, M. Bioconversion of beet molasses to alpha-galactosidase and ethanol (2019), Front. Microbiol., 10, 405 .
[Citro 2016] Citro, V.; Pena-Garcia, J.; den-Haan, H.; Perez-Sanchez, H.; Del Prete, R.; Liguori, L.; Cimmaruta, C.; Lukas, J.; Cubellis, M.V.; Andreotti, G. Identification of an allosteric binding site on human lysosomal alpha-galactosidase opens the way to new pharmacological chaperones for Fabry disease (2016), PLoS ONE, 11, e0165463 .
[Riera 2015] Riera, C.; Lois, S.; Dominguez, C.; Fernandez-Cadenas, I.; Montaner, J.; Rodriguez-Sureda, V.; de la Cruz, X. Molecular damage in Fabry disease Characterization and prediction of alpha-galactosidase A pathological mutations (2015), Proteins Struct. Funct. Bioinform., 83, 91-104 .